# Lycium bark (JP18)
KEGG drug D06737

Properties
Source: Lycium chinense, Lycium barbarum
Component: Kukoamine B, Calcium oxalate, Starch

Efficacy
Antihypertensive, Antipyretic, Hypoglycemic

Classification
Therapeutic category of drugs in Japan > 5  Crude drugs and Chinese medicine formulations > 51  Crude drugs > 510  Crude drugs > 5100  Crude drugs
Risk category of Japanese OTC drugs > Second-class OTC drugs > Crude drugs > Lycium bark
Risk category of Japanese OTC drugs > Third-class OTC drugs > Crude drugs > Lycium bark
Traditional Chinese Medicine in Japan > Crude drugs > Drugs for clearing heat > Drugs for clearing heat
Crude drugs > Dicot plants: asterids > Solanaceae (nightshade family)
Drugs listed in the Japanese Pharmacopoeia > Crude drugs

Comment
Solanaceae (nightshade family) Lycium bark
Therapeutic category: 5100
Product: D06737<JP>

Cross-references
PubChem: 47208388
